Reaction: L-leucine (MNXM1106761) + L-aspartate (MNXM1364497) + L-phenylalanine (MNXM741664) = Phenylalanyl-Leucyl-Aspartate (MNXM744835) + 2 H2O (WATER)
Mass and charge balanced.
Compounds:
- L-leucine (MNXM1106761; chebi:57427), C6H13NO2, charge 0, SMILES CC(C)C[C@H]([NH3+])C(=O)[O-]
- L-aspartate (MNXM1364497; chebi:29991), C4H6NO4, charge -1, SMILES [NH3+][C@@H](CC(=O)[O-])C(=O)[O-]
- L-phenylalanine (MNXM741664; chebi:58095), C9H11NO2, charge 0, SMILES [NH3+][C@@H](CC1=CC=CC=C1)C(=O)[O-]
- Phenylalanyl-Leucyl-Aspartate (MNXM744835; biggM:pheleuasp), C19H26N3O6, charge -1, SMILES CC(C)C[C@H](NC(=O)[C@H](N)CC1=CC=CC=C1)C(=O)N[C@H](CC(=O)[O-])C(=O)O
- H2O (WATER; mnx:WATER), H2O, charge 0, SMILES [H]O[H]

The same reaction in each source database:
- BiGG: L-Aspartate + L-Leucine + L-Phenylalanine = 2 H2O H2O + Phenylalanyl-Leucyl-Aspartate
- VMH: 2 Water + Phenylalanyl-Leucyl-Aspartate => L-aspartate + L-leucine + L-phenylalanine

Names: Metabolism (Formation/Degradation) of PheLeuAsp

Source identifiers: BiGG PHELEUASPr, VMH PHELEUASPr
MetaNetX MNXR160646
